Reaction: cytidine(1962) in 23S rRNA + S-adenosyl-L-methionine = 5-methylcytidine(1962) in 23S rRNA + S-adenosyl-L-homocysteine
Not balanced or not checked.
Compounds:
- cytidine(1962) in 23S rRNA (MNXM1090084; rheaG:10382)
- S-adenosyl-L-methionine (MNXM1363767; chebi:59789), C15H23N6O5S, charge 1, SMILES C[S+](CC[C@H]([NH3+])C(=O)[O-])C[C@H]1O[C@@H](N2C=NC3=C2N=CN=C3N)[C@H](O)[C@@H]1O
- 5-methylcytidine(1962) in 23S rRNA (MNXM1090086; rheaG:10386)
- S-adenosyl-L-homocysteine (MNXM1102167; chebi:57856), C14H20N6O5S, charge 0, SMILES NC1=NC=NC2=C1N=CN2[C@@H]1O[C@H](CSCC[C@H]([NH3+])C(=O)[O-])[C@@H](O)[C@H]1O

The same reaction in each source database:
- Rhea: cytidine(1962) in 23S rRNA + S-adenosyl-L-methionine = 5-methylcytidine(1962) in 23S rRNA + S-adenosyl-L-homocysteine + H(+)

Names: 23S rRNA (cytosine(1962)-C(5))-methyltransferase
EC numbers: 2.1.1.191 (23S rRNA (cytosine(1962)-C(5))-methyltransferase)
Source identifiers: Rhea 42912
MetaNetX MNXR168240
